# methysergide
Type: chemical
Organism: Homo sapiens
Identifier: CHEBI:584020

Targets:
- methysergide (chemical) up-regulates the activity of HTR1A by chemical activation. PMID 9205951